ARFGEF3 (KIAA1244)
Signalling relations curated in SPIKE. Organism: Homo sapiens.

Interacts with: RBBP5 (IP) [PMID 17041588]; DTL (IP) [PMID 17041588]; PASK (IP) [PMID 17353931]; PRNP [PMID 18482256]; ATN1 (Y2H) [PMID 16713569]; HCFC1 (IP) [PMID 12670868]